Organism: Bifidobacterium longum subsp. infantis (strain ATCC 15697 / DSM 20088 / JCM 1222 / NCTC 11817 / S12)

Member: Lipoprotein signal peptidase, gene lspA (Blon_0804), UniProt B7GQ27, EC 3.4.23.36
  Release of signal peptides from bacterial membrane prolipoproteins. Hydrolyzes -Xaa-Yaa-Zaa-|-(S,diacylglyceryl)Cys-, in which Xaa is hydrophobic (preferably Leu), and Yaa (Ala or Ser) and Zaa (Gly or Ala) have small, neutral side chains.
  Location: Cell membrane; Multi-pass membrane protein
  Function: This protein specifically catalyzes the removal of signal peptides from prolipoproteins.
  Evidence for the pathway: by sequence model

Pathway: lipoprotein biosynthesis (signal peptide cleavage) (protein modification) in Bifidobacterium longum subsp. infantis (strain ATCC 15697 / DSM 20088 / JCM 1222 / NCTC 11817 / S12).
